Spata24 (MGI:MGI:1918492)
Organism: Mus musculus
Type: Gene Ontology causal activity model

Annotated activities:
- Spata24 has DNA binding; occurs in male germ cell [direct assay: PMID 18418073]
- Spata24 has identical protein binding; input Spata24; occurs in male germ cell [physical interaction: PMID 18418073]
- Spata24 has no recorded biological process [no data found: GO_REF:0000015]
- Spata24 has protein binding; input Cbx3; occurs in spermatocyte [physical interaction: PMID 18418073]
- Spata24 has protein binding; input Tbpl1; occurs in spermatocyte [physical interaction: PMID 18418073]
- Spata24 has protein binding; input Cbx5; occurs in spermatocyte [physical interaction: PMID 18418073]
Other statements:
- Spata24 (located in cytoplasm (part of male germ cell)) [direct assay: PMID 18418073]
- Spata24 (located in nucleus (part of male germ cell)) [direct assay: PMID 18418073]